Regulon: PaaR regulon
Organism: Saccharomonospora viridis DSM 43017
Source: RegPrecise 3
Regulator type: Transcription factor
Regulation mode: repressor
Size: 10 genes in 3 operons
Method: comparative genomics reconstruction; positions are relative to the first gene's start codon
Biological process: Phenylacetic acid degradation
Effector: Phenylacetyl-CoA
Regulator family: TetR
Regulator locus tag: Svir_26580
Regulog: PaaR - Frankineae/Propionibacterineae/Pseudonocardiaceae

Regulated operons:
- paaZ-paaA-paaB-paaC-paaD-paaE. Site: ACTTCCTGAACGTTCGGTTGGT at -39 (score 5.3). Genes: paaZ (Svir_26540): Aldehyde dehydrogenase (EC 1.2.1.3), PaaZ; paaA (Svir_26530): Phenylacetate-CoA oxygenase, PaaA subunit; paaB (Svir_26520): Phenylacetate-CoA oxygenase, PaaB subunit; paaC (Svir_26510): Phenylacetate-CoA oxygenase, PaaC subunit; paaD (Svir_26500): Phenylacetate-CoA oxygenase, PaaD subunit; paaE (Svir_26490): Probable phenylacetic acid degradation NADH oxidoreductase paaE (EC 1.-.-.-).
- paaH. Site: ACTGACCGAATGGACGGTTACT at -116 (score 5.6). Genes: paaH (Svir_26550): 3-hydroxybutyryl-CoA dehydrogenase (EC 1.1.1.157).
- paaI-paaK-paaR. Site: AGTAACCGTCCATTCGGTCAGT at -42 (score 5.6). Genes: paaI (Svir_26560): Phenylacetic acid degradation protein PaaI, thioesterase; paaK (Svir_26570): Phenylacetate-coenzyme A ligase (EC 6.2.1.30); paaR (Svir_26580): Transcriptional regulator of phenylacetic acid degradation, TetR family.
